MNXR145981: phosphatidylglycerol phosphate phosphatase (periplasm, n-C16:0)

Reaction: Phosphatidylglycerol dihexadecanoyl (MNXM734043) + phosphate (MNXM9) = Phosphatidylglycerophosphate dihexadecanoyl (MNXM734046) + H2O (WATER)
Not balanced or not checked.
Compounds:
- Phosphatidylglycerol dihexadecanoyl (MNXM734043; seedM:cpd15538)
- phosphate (MNXM9; chebi:43474), HO4P, charge -2, SMILES [H]OP(=O)([O-])[O-]
- Phosphatidylglycerophosphate dihexadecanoyl (MNXM734046; seedM:cpd15545)
- H2O (WATER; mnx:WATER), H2O, charge 0, SMILES [H]O[H]
EC numbers: 3.1.3.27 (phosphatidylglycerophosphatase)

The same reaction in each source database:
- ModelSEED rxn09104 (phosphatidylglycerol phosphate phosphatase (periplasm, n-C16:0); PGPP160pp; phosphatidylglycerol phosphate phosphatase (n-C16:0)): H2O + Phosphatidylglycerophosphate dihexadecanoyl = Phosphate + H+ + Phosphatidylglycerol dihexadecanoyl
- ModelSEED rxn39055 (phosphatidylglycerol phosphate phosphatase (n-C16:0); PGPP160): H2O + Phosphatidylglycerophosphate dihexadecanoyl = Phosphate + H+ + Phosphatidylglycerol dihexadecanoyl
